3-oxocholan-24-oyl-CoA (cpd32695) in ModelSEED biochemistry

formula C45H68N7O18P3S, charge -4, mass 1120.05; SMILES C[C@H](CCC(=O)SCCNC(=O)CCNC(=O)[C@H](O)C(C)(C)COP(=O)([O-])OP(=O)([O-])OC[C@H]1O[C@@H](n2cnc3c(N)ncnc32)[C@H](O)[C@@H]1OP(=O)([O-])[O-])[C@H]1CC[C@H]2[C@@H]3CC[C@@H]4CC(=O)CC[C@]4(C)[C@H]3CC[C@]12C; InChIKey URZYEVFFDFMJGU-BEVXJUHISA-J

Synonyms: 3-dehydrolithocholoyl-CoA(4-); 3-ketolithocholoyl-CoA(4-); 3-oxo-LC-CoA(4-); 3-oxo-lithocholyl-CoA(4-)

MetaCyc CPD-18823; ChEBI 136703

Formed in:
- NAD + lithocholoyl-CoA <=> NADH + H+ + 3-oxocholan-24-oyl-CoA (rxn45197)
- NAD + lithocholoyl-CoA <=> NADH + H+ + 3-oxocholan-24-oyl-CoA (rxn53333)
Consumed in:
- NAD + 3-oxocholan-24-oyl-CoA <=> NADH + H+ + 3-oxochol-4-en-24-oyl-CoA (rxn46575)
- NAD + 3-oxocholan-24-oyl-CoA <=> NADH + H+ + 3-oxochol-4-en-24-oyl-CoA (rxn50026)